lipoyl-AMP(1-) (Homo sapiens): relations recorded in Recon X
The pairs below are inferred automatically from reactions and complexes. Any citations are for those, not for the pair itself.

lipoyl-AMP(1-) is produced from lipoate [PMID 10103005].
lipoyl-AMP(1-) is used to produce ATP(4-) [PMID 10103005]; lipoate [PMID 10103005].
lipoyl-AMP(1-) reacts with Diphosphate [PMID 10103005].